erythro-4-hydroxy-L-glutamate(1-) (Homo sapiens): relations recorded in Recon X
The pairs below are inferred automatically from reactions and complexes. Any citations are for those, not for the pair itself.

erythro-4-hydroxy-L-glutamate(1-) is produced from (3R,5S)-1-pyrroline-3-hydroxy-5-carboxylic acid [PMID 500817, 1286669, 2211729, 12660328, 15849464]; L-4-hydroxyglutamic semialdehyde [PMID 15849464].
erythro-4-hydroxy-L-glutamate(1-) is used to produce (3R,5S)-1-pyrroline-3-hydroxy-5-carboxylic acid [PMID 1286669, 2211729]; 4-hydroxy-2-oxoglutarate(2-) [PMID 12660328, 13948827, 15849464]; L-4-hydroxyglutamic semialdehyde [PMID 15849464]; L-aspartate(1-) [PMID 12660328, 15849464]; L-glutamate(1-) [PMID 13948827, 15849464].
erythro-4-hydroxy-L-glutamate(1-) reacts with 2-oxoglutarate(2-) [PMID 13948827, 15849464]; Oxaloacetate [PMID 12660328, 15849464].